CD151 (CD151 molecule (Raph blood group))
Signalling relations curated in SPIKE. Organism: Homo sapiens.

- Interacts with: ITGA6 [PMID 10811835]